Reaction: (S)-Cinnamoyl-alpha-hydroxyglycine <-> Glyoxylate + Cinnamamide (SABIO-RK)

Burkholderia cepacia: ureidoglycolate lyase (EC 4.3.2.3), Bcep18194_B0137 (Q39BA7). Source: Catalysis, stereochemistry, and inhibition of ureidoglycolate lyase (PMID 14506266).
  - (S)-Cinnamoyl-alpha-hydroxyglycine => Glyoxylate + Cinnamamide; rate law Michaelis-Menten; pH 7, 30 °C; Vmax/Km((S)-Cinnamoyl-alpha-hydroxyglycine) 0.0009333 l g^-1 s^-1, Km((S)-Cinnamoyl-alpha-hydroxyglycine) 2.5e-05 ± 3e-06 M, Vmax 0.02333 ± 0.0005 mol s^-1 g^-1